MNXR130311: reaction in the MetaNetX namespace

Reaction: adenosine 3',5'-bisphosphate (MNXM1103458) + Chitobiose 6-sulfate (MNXM167420) = 3'-phosphoadenylyl sulfate (MNXM1104555) + N,N'-diacetylchitobiose (MNXM1106005)
Not balanced or not checked.
Compounds:
- adenosine 3',5'-bisphosphate (MNXM1103458; chebi:58343), C10H11N5O10P2, charge -4, SMILES NC1=NC=NC2=C1N=CN2[C@@H]1O[C@H](COP(=O)([O-])[O-])[C@@H](OP(=O)([O-])[O-])[C@H]1O
- Chitobiose 6-sulfate (MNXM167420; sabiorkM:26253)
- 3'-phosphoadenylyl sulfate (MNXM1104555; chebi:58339), C10H11N5O13P2S, charge -4, SMILES NC1=NC=NC2=C1N=CN2[C@@H]1O[C@H](COP(=O)([O-])OS(=O)(=O)[O-])[C@@H](OP(=O)([O-])[O-])[C@H]1O
- N,N'-diacetylchitobiose (MNXM1106005; chebi:28681), C16H28N2O11, charge 0, SMILES CC(=O)N[C@H]1[C@H](O[C@H]2[C@H](O)[C@@H](NC(C)=O)C(O)O[C@@H]2CO)O[C@H](CO)[C@@H](O)[C@@H]1O
EC numbers: 2.8.2

The same reaction in each source database:
- SABIO-RK 11207: 3'-Phosphoadenylyl sulfate + Chitobiose = Adenosine 3',5'-bisphosphate + Chitobiose 6-sulfate
